Pathway figure: Metabolic reprogramming and epithelial-to-mesenchymal transition in cancer
Paper: Metabolic reprogramming and epithelial-to-mesenchymal transition in cancer. Marco Sciacovelli, et al. FEBS J. 2017 Oct;284(19):3132-3144. PMC6049610, F3
Possible Homo sapiens genes, matched automatically to the figure's text: FH, SDHB

Caption: Schematic representation of how mitochondrial metabolites accumulated upon mutation of the indicated TCA cycle enzymes activate the EMT. A common pathway affected by these metabolites is the epigenetic suppression of a family of antimetastatic microRNAs, miR200, via the inhibition of histone demethylases (KDMs) and DNA demethylases (TETs). Of note, in the case of 2HG, the suppression of miR200 is indirect, and occurs via activation of Zeb1/2. See the text for more details. FH=fumarate hydratase; SDH=succinate dehydrogenase; IDH=isocitrate dehydrogenase.
